PES1: innate immunity interactions
Curated in InnateDB. Organism: Homo sapiens.

- RNF2 (RING1B) physically associates with PES1 (physical association). anti bait coimmunoprecipitation, epithelial cell, prostate gland, PMID 24457600